Pathway figure: Action and molecular targets of anti-angiogenic drugs in gastric cancer Schematic illustration of the VEGF signaling pathway and target sites of anti-angiogenic agents in gastric cancer treatment
Paper: Clinical advances and challenges of anti-angiogenic targeted therapy in gastric cancer. Zhongyue Wu, et al. Front Oncol. 2025;15(NA). PMC12588871, F1
Candidate Homo sapiens genes, from OCR of the figure and alias matching: FLT1, KDR, FLT4, PDGFRB, PDGFRA, ZHX2, ARAF, BRAF, RAF1, FLT3, KIT, FGFR1, FGFR2, FGFR3, FGFR4, FGFRL1, RET, VEGFA, VEGFB, VEGFC, VEGFD, PGF, MMP1, MMP2, MMP3, MMP7, MMP8, MMP9, MMP10, MMP11, MMP12, MMP13, MMP14, MMP15, MMP16, MMP17, MMP19, MMP20, MMP21, MMP23B, MMP24, MMP25, MMP26, MMP27, MMP28

Caption: Mechanisms of action and molecular targets of anti-angiogenic drugs in gastric cancer Schematic illustration of the VEGF signaling pathway and target sites of anti-angiogenic agents in gastric cancer treatment. Monoclonal antibodies target VEGF ligands or receptors, while small-molecule tyrosine kinase inhibitors block multiple angiogenic pathways. These agents inhibit endothelial cell proliferation and migration, ultimately suppressing tumor angiogenesis. Abbreviations: VEGF, vascular endothelial growth factor; VEGFR, VEGF receptor. Created with BioRender.com. (Agreement number: ID28T9B5HK)
